UMP biosynthesis via de novo pathway in Streptococcus pneumoniae (strain 70585)

Class: Pyrimidine metabolism

Sub-pathway: (S)-dihydroorotate from bicarbonate
Step 1 of 3: Carbamoyl phosphate synthase large chain, gene carB (SP70585_1338), UniProt C1C7Q3, EC 6.3.4.16, 6.3.5.5
  hydrogencarbonate + L-glutamine + 2 ATP + H2O = carbamoyl phosphate + L-glutamate + 2 ADP + phosphate + 2 H(+) [RHEA:18633]
  hydrogencarbonate + NH4(+) + 2 ATP = carbamoyl phosphate + 2 ADP + phosphate + 2 H(+) [RHEA:18029]
  Cofactors: Mg(2+), Mn(2+)
  Evidence for the pathway: by sequence model
Step 2 of 3: Aspartate carbamoyltransferase catalytic subunit, gene pyrB (SP70585_1340), UniProt C1C7Q5, EC 2.1.3.2
  carbamoyl phosphate + L-aspartate = N-carbamoyl-L-aspartate + phosphate + H(+) [RHEA:20013]
  Function: Catalyzes the condensation of carbamoyl phosphate and aspartate to form carbamoyl aspartate and inorganic phosphate, the committed step in the de novo pyrimidine nucleotide biosynthesis pathway.
  Evidence for the pathway: by sequence model

Sub-pathway: UMP from orotate
Step 2 of 2: Orotidine 5'-phosphate decarboxylase, gene pyrF (SP70585_0748), UniProt C1C651, EC 4.1.1.23
  orotidine 5'-phosphate + H(+) = UMP + CO2 [RHEA:11596]
  Function: Catalyzes the decarboxylation of orotidine 5'-monophosphate (OMP) to uridine 5'-monophosphate (UMP).
  Evidence for the pathway: by sequence model
